A lipid-related gene of Mus musculus (LIPID MAPS Proteome Database).

EC Number: 1.14.19.1
Catalytic Activity: Stearoyl-CoA + 2 ferrocytochrome b5 + O(2) + 2 H(+) = oleoyl-CoA + 2 ferricytochrome b5 + 2 H(2)O.
Cofactor: Name=Fe cation; Xref=ChEBI:CHEBI:24875;
Function: Terminal component of the liver microsomal stearyl-CoA desaturase system, that utilizes O(2) and electrons from reduced cytochrome b5 to catalyze the insertion of a double bond into a spectrum of fatty acyl-CoA substrates including palmitoyl-CoA and stearoyl-CoA.
Similarity: Belongs to the fatty acid desaturase family. {ECO:0000305}.
Subcellular Location: Endoplasmic reticulum membrane {ECO:0000269 PubMed:16275639}; Multi-pass membrane protein {ECO:0000269 PubMed:16275639}.
KEGG pathways: AMPK signaling pathway; PPAR signaling pathway
GO function: iron ion binding (IEA); stearoyl-CoA 9-desaturase activity (IEA)
GO process: brown fat cell differentiation (IDA); cholesterol esterification (IMP); defense response to Gram-positive bacterium (IMP); fatty acid biosynthetic process (IMP); negative regulation of growth of symbiont in host (IMP); positive regulation of cholesterol esterification (TAS); white fat cell differentiation (IDA)
GO component: integral component of endoplasmic reticulum membrane (IDA)
Domains: Fatty acid desaturase, type 1; Fatty acid desaturase, type 1, C-terminal; Fatty acid desaturase, type 1, core

Name of this entry: Scd1, stearoyl-Coenzyme A desaturase 1 (Mus musculus).